Pathway: Nicotine addiction
KEGG reference pathway map05033
Class: Human Diseases > Substance dependence

Nicotine is one of the main psychoactive ingredients in tobacco that contributes to the harmful tobacco smoking habit. A common feature of addictive drugs, including nicotine, is that they increase dopamine (DA) release in the nucleus accumbens (NAc). The principal dopaminergic projections to NAc arise from neurons in the ventral tegmental area (VTA). In the VTA, alpha6- and alpha4beta2-containing nAChRs (alpha6*-AChRs and alpha4beta2*-AChRs, respectively) are located on GABAergic terminals and provide inhibitory inputs onto DAergic neuons, while alpha7*-nAChRs are located on glutamatergic terminals and activation of these receptors enhances glutamate release and increases excitability of DAergic neurons. Nicotine acts as an agonist to activate and desensitize these nicotinic acetylcholine receptors (nAChRs). After a short exposure to nicotine, alpha6*- and alpha4beta2*- nAChRs on GABAergic afferents are desensitized, decreasing GABA release and decreasing local inhibition of DA neurons. But the alpha7*-nAChRs on glutamatergic afferents remain active and enhance glutamate excitation of the DA neurons, leading to increased DA release in the NAc -and so facilitate the reinforcing effects of nicotine.

Interactions and regulation
* Acetylcholine activates CHRNA6.
* Nicotine binds CHRNA6.
* 4-Aminobutanoate activates GABRA group (GABRA, GABRB, GABRG, GABRD, GABRE, GABRQ, GABRP, GABRR).
* Acetylcholine activates CHRNA4/CHRNB2.
* Nicotine binds CHRNA4/CHRNB2.
* Acetylcholine activates CHRNA7.
* Nicotine activates CHRNA7.
* L-Glutamate activates GRIN1 group (GRIN1, GRIN2A, GRIN2B, GRIN2C, GRIN2D, GRIN3A, GRIN3B) and GRIA1 group (GRIA1, GRIA2, GRIA3, GRIA4).

Orthologs on the map
* voltage-dependent calcium channel P/Q type alpha-1A (CACNA1A, CAV2.1, K04344): human CACNA1A
* nicotinic acetylcholine receptor alpha-4 (CHRNA4, K04806): human CHRNA4
* nicotinic acetylcholine receptor alpha-6 (CHRNA6, K04808): human CHRNA6
* nicotinic acetylcholine receptor alpha-7 (CHRNA7, K04809): human CHRNA7, CHRFAM7A
* nicotinic acetylcholine receptor beta-2 (CHRNB2, K04813): human CHRNB2
* voltage-dependent calcium channel N type alpha-1B (CACNA1B, CAV2.2, K04849): human CACNA1B
* gamma-aminobutyric acid receptor subunit alpha (GABRA, K05175): human GABRA1, GABRA2, GABRA3, GABRA4, GABRA5, GABRA6
* gamma-aminobutyric acid receptor subunit beta (GABRB, K05181): human GABRB1, GABRB2, GABRB3
* gamma-aminobutyric acid receptor subunit delta (GABRD, K05184): human GABRD
* gamma-aminobutyric acid receptor subunit epsilon (GABRE, K05185): human GABRE
* gamma-aminobutyric acid receptor subunit gamma (GABRG, K05186): human GABRG1, GABRG2, GABRG3
* gamma-aminobutyric acid receptor subunit pi (GABRP, K05189): human GABRP
* gamma-aminobutyric acid receptor subunit rho (GABRR, K05190): human GABRR3, GABRR1, GABRR2
* gamma-aminobutyric acid receptor subunit theta (GABRQ, K05192): human GABRQ
* glutamate receptor 1 (GRIA1, K05197): human GRIA1
* glutamate receptor 2 (GRIA2, K05198): human GRIA2
* glutamate receptor 3 (GRIA3, K05199): human GRIA3
* glutamate receptor 4 (GRIA4, K05200): human GRIA4
* glutamate receptor ionotropic, NMDA 1 (GRIN1, K05208): human GRIN1
* glutamate receptor ionotropic, NMDA 2A (GRIN2A, K05209): human GRIN2A
* glutamate receptor ionotropic, NMDA 2B (GRIN2B, K05210): human GRIN2B
* glutamate receptor ionotropic, NMDA 2C (GRIN2C, K05211): human GRIN2C
* glutamate receptor ionotropic, NMDA 2D (GRIN2D, K05212): human GRIN2D
* glutamate receptor ionotropic, NMDA 3A (GRIN3A, K05213): human GRIN3A
* glutamate receptor ionotropic, NMDA 3B (GRIN3B, K05214): human GRIN3B
* MFS transporter, ACS family, solute carrier family 17 (sodium-dependent inorganic phosphate cotransporter), member 6/7/8 (SLC17A6_7_8, K12302): human SLC17A8, SLC17A7, SLC17A6
* solute carrier family 32 (vesicular inhibitory amino acid transporter) (SLC32A, VGAT, K15015): human SLC32A1; budding yeast AVT1

Compounds
* L-Glutamate (C00025)
* Calcium cation (C00076)
* 4-Aminobutanoate (C00334)
* Cl- (C00698)
* Nicotine (C00745)
* Sodium cation (C01330)
* Acetylcholine (C01996)

Related pathways
* Glutamatergic synapse (map04724)
* GABAergic synapse (map04727)
* Dopaminergic synapse (map04728)

Cross-references
* GO: 0035094

References
* Mansvelder HD and McGehee DS. Cellular and synaptic mechanisms of nicotine addiction. J Neurobiol 53:606-17 (2002) doi:10.1002/neu.10148
* Wonnacott S et al. Nicotine: from molecular mechanisms to behaviour. Curr Opin Pharmacol 5:53-9 (2005) doi:10.1016/j.coph.2004.12.002
* Mao D and McGehee DS. Nicotine and behavioral sensitization. J Mol Neurosci 40:154-63 (2010) doi:10.1007/s12031-009-9230-7
* Barik J and Wonnacott S. Molecular and cellular mechanisms of action of nicotine in the CNS. Handb Exp Pharmacol 173-207 (2009) doi:10.1007/978-3-540-69248-5_7
* Yang KC et al. Mysterious alpha6-containing nAChRs: function, pharmacology, and pathophysiology. Acta Pharmacol Sin 30:740-51 (2009) doi:10.1038/aps.2009.63
* Pidoplichko VI et al. Nicotinic cholinergic synaptic mechanisms in the ventral tegmental area contribute to nicotine addiction. Learn Mem 11:60-9 (2004) doi:10.1101/lm.70004
* Wooltorton JR et al. Differential desensitization and distribution of nicotinic acetylcholine receptor subtypes in midbrain dopamine areas. J Neurosci 23:3176-85 (2003) doi:10.1523/JNEUROSCI.23-08-03176.2003
* Xi ZX et al. Mechanism-based medication development for the treatment of nicotine dependence. Acta Pharmacol Sin 30:723-39 (2009) doi:10.1038/aps.2009.46
* Laviolette SR and van der Kooy D. The neurobiology of nicotine addiction: bridging the gap from molecules to behaviour. Nat Rev Neurosci 5:55-65 (2004) doi:10.1038/nrn1298
* Changeux JP. Nicotine addiction and nicotinic receptors: lessons from genetically modified mice. Nat Rev Neurosci 11:389-401 (2010) doi:10.1038/nrn2849
* Dani JA and Bertrand D. Nicotinic acetylcholine receptors and nicotinic cholinergic mechanisms of the central nervous system. Annu Rev Pharmacol Toxicol 47:699-729 (2007) doi:10.1146/annurev.pharmtox.47.120505.105214
* Mansvelder HD et al. Synaptic mechanisms underlie nicotine-induced excitability of brain reward areas. Neuron 33:905-19 (2002) doi:10.1016/S0896-6273(02)00625-6
* O'Dell LE. A psychobiological framework of the substrates that mediate nicotine use during adolescence. Neuropharmacology 56 Suppl 1:263-78 (2009) doi:10.1016/j.neuropharm.2008.07.039
* Ortells MO and Arias HR. Neuronal networks of nicotine addiction. Int J Biochem Cell Biol 42:1931-5 (2010) doi:10.1016/j.biocel.2010.08.019
* Dani JA and Harris RA. Nicotine addiction and comorbidity with alcohol abuse and mental illness. Nat Neurosci 8:1465-70 (2005) doi:10.1038/nn1580
* Markou A. Review. Neurobiology of nicotine dependence. Philos Trans R Soc Lond B Biol Sci 363:3159-68 (2008) doi:10.1098/rstb.2008.0095
* Dajas-Bailador F and Wonnacott S. Nicotinic acetylcholine receptors and the regulation of neuronal signalling. Trends Pharmacol Sci 25:317-24 (2004) doi:10.1016/j.tips.2004.04.006
* PubMed ids linked to this entry: 11906697, 12436424, 12716925, 14708004, 14747518, 15165747, 15661626, 16251989, 17009926, 18640919, 18723034, 19184650, 19434058, 19498417, 19669944, 20485364, 20833261
